Coenzyme A biosynthesis in Trichodesmium erythraeum (strain IMS101)

Class: Cofactor biosynthesis

Sub-pathway: CoA from (R)-pantothenate
Step 4 of 5: Phosphopantetheine adenylyltransferase, gene coaD (Tery_1572), UniProt Q115H2, EC 2.7.7.3
  (R)-4'-phosphopantetheine + ATP + H(+) = 3'-dephospho-CoA + diphosphate [RHEA:19801]
  Cofactors: Mg(2+)
  Location: Cytoplasm
  Function: Reversibly transfers an adenylyl group from ATP to 4'-phosphopantetheine, yielding dephospho-CoA (dPCoA) and pyrophosphate.
  Evidence for the pathway: by sequence model
